FOXA1: innate immunity interactions
Curated in InnateDB. Organism: Homo sapiens.

- FGFR2 interacts with FOXA1 (physical association; FGFR2 dna). chromatin immunoprecipitation assay, epithelial cell, medullary breast carcinoma cell, PMID 24290378
- FOXA1 interacts with KLK3 (physical association; KLK3 dna). chromatin immunoprecipitation assay, epithelial cell, prostate cancer cell line, PMID 25127374
- FOXA1 interacts with LRIG1 (physical association; LRIG1 dna). chromatin immunoprecipitation assay, epithelial cell, prostate cancer cell line, PMID 25127374
- FOXA1 interacts with MERTK (physical association; MERTK dna). chromatin immunoprecipitation assay, epithelial cell, prostate cancer cell line, PMID 25127374
- FOXA1 interacts with UPK2 (physical association; UPK2 dna). electrophoretic mobility supershift assay, urothelial cell, PMID 18688264
- GREB1 interacts with FOXA1 (physical association; GREB1 dna). chromatin immunoprecipitation assay, epithelial cell, medullary breast carcinoma cell, PMID 24290378